Pyruvate Fermentation to Butanol

ModelSEED biochemistry holds 13 reactions in this class.

Broader classes: Fermentation of Pyruvate; Fermentation to Alcohols; ; Generation of Precursor Metabolite and Energy

Pathways whose reactions all fall in this class (2):
- pyruvate fermentation to butanol I (12 reactions)
- pyruvate fermentation to butanol II (engineered) (9 reactions)